porifersta-7,25(27)-dienol (cpd34357) in ModelSEED biochemistry

formula C29H48O, charge 0, mass 412.698; SMILES C=C(C)[C@@H](CC)CC[C@@H](C)[C@H]1CC[C@H]2C3=CC[C@H]4C[C@@H](O)CC[C@]4(C)[C@H]3CC[C@]12C; InChIKey CMQUSRGUOMCHOZ-XCFYOIDPSA-N

MetaCyc CPD-14902

Formed in:
- porifersta-8,25(27)-dienol <=> porifersta-7,25(27)-dienol (rxn42561)
Consumed in:
- NADPH + H+ + porifersta-7,25(27)-dienol => NADP + 22-dihydrochondrillasterol (rxn45397)